Caption: The de novo purine nucleotide biosynthetic pathway including 10 steps from phosphoribosyl pyrophosphate (PRPP) to inosine monophosphate (IMP) is shown. Folate-dependent reactions (steps 3 and 9) in which 10-formyl THF (10-CHO-THF) serves as the one-carbon donor are catalyzed by GARFTase and AICARFTase. Undefined abbreviations: FAICAR, 5-formamidoimidazole-4-carboxamide ribotide; FGAR, formyl glycinamide ribonucleotide; GAR, glycinamide ribonucleotide; PRPP, phosphoribosyl pyrophosphate.
Paper: The promise and challenges of exploiting the proton-coupled folate transporter for selective therapeutic targeting of cancer. Larry H. Matherly, et al. Cancer Chemother Pharmacol. ;81(1):1-15. PMC5756103, F4
Pathway figure: The promise and challenges of exploiting the proton-coupled folate transporter for selective therapeutic targeting of cancer
